# Hypotrichosis
Organism: Homo sapiens
Source: UniProt keyword, keyword

Members (44):
- AHSG, ANAPC1, ANTXR1, APCDD1, ARHGAP36, CDH3, CDSN, CRIPT, DCAF17, DNA2, DPH1, DPH2, DSC3, DSG1, DSG4, EDNRA, EPS8L3, FOXN1, GJA1, HR, HRURF, KRT25, KRT71, KRT74, KRT85, LIPH, LPAR6, LSS, ODC1, PHF6, POC1A, RBM28, RECQL4, RPL21, SASH1, SMARCA2, SMARCB1, SNRPE, SOX18, SPINK5, ST14, TTMP, WNT10A, ZPR1